7-chloro-L-tryptophan oxidase
Rhea reaction RHEA:27302

Enzyme classification: EC 1.4.3.23, 7-chloro-L-tryptophan oxidase
Equation: 7-chloro-L-tryptophan + O2 = 3-(7-chloroindol-3-yl)-2-iminopropanoate + H2O2
Left side:
- 7-chloro-L-tryptophan [7-chloro-L-tryptophan zwitterion]: CHEBI:58713; formula C11H11ClN2O2, charge 0; SMILES [NH3+][C@@H](Cc1c[nH]c2c(Cl)cccc12)C(=O)[O-]
- O2 [dioxygen]: CHEBI:15379; formula O2, charge 0; SMILES O=O
Right side:
- 3-(7-chloroindol-3-yl)-2-iminopropanoate [2-iminio-3-(7-chloroindol-3-yl)propionate]: CHEBI:59194; formula C11H9ClN2O2, charge 0; SMILES [NH2+]=C(Cc1c[nH]c2c(Cl)cccc12)C(=O)[O-]
- H2O2 [hydrogen peroxide]: CHEBI:16240; formula H2O2, charge 0; SMILES OO
Reaction SMILES (left to right): [NH3+][C@@H](CC1=CNC2=C1C=CC=C2Cl)C(=O)[O-].O=O>>[NH2+]=C(CC1=CNC2=C1C=CC=C2Cl)C(=O)[O-].[H]OO[H]
Status: approved, chemically balanced.
Cross-references: MetaCyc RXN-10843; KEGG R09560

Enzymes curated in Swiss-Prot (2 proteins, 2 organisms):
- Chromobacterium violaceum (strain ATCC 12472 / DSM 30191 / JCM 1249 / CCUG 213 / NBRC 12614 / NCIMB 9131 / NCTC 9757 / MK): vioA, Flavin-dependent L-tryptophan oxidase VioA (Q9S3V1; experimental; PMID:27466367)
- Lentzea aerocolonigenes (Lechevalieria aerocolonigenes) (Saccharothrix aerocolonigenes): rebO, Flavin-dependent L-tryptophan oxidase RebO (Q8KHS0; experimental; PMID:15743957, PMID:16313168, PMID:25837855)

Literature: PMID:12619684, PMID:16313168, PMID:15743957
